Caption: In normal conditions, midbrain DA neurons display various firing rates with episodes of bursts and tonic activity interspersed with pauses. Subsequent changes in extracellular DA will engage different subsets of D1-SPNs in the striatum. D1Rs located in the SNr can directly filter D1-SPN GABA output to provide for action selection, represented here as inhibition of different SNr projection neurons. In PD, DA neurons degenerate and homeostatic plasticity develops which leads to increased intrinsic excitability and evoked GABA release from D1-SPN synapses in response DA replacement with L-DOPA. Increased output from D1-SPNs and loss of filtering by presynaptic receptors, for instance by GABAB receptors (not shown), will result in surges of GABA efflux in the SNr. The lack of selection of GABA output from D1-SPNs will trigger hyperkinetic responses when extracellular DA is produced by L-DOPA administration, such as LID.
Paper: Synaptic plasticity may underlie L-DOPA induced dyskinesia. Anders Borgkvist, et al. Curr Opin Neurobiol. ;48:71-78. PMC5825254, F2
Pathway figure: Synaptic plasticity may underlie L-DOPA induced dyskinesia
